Selenohomocysteine (cpd03397) in ModelSEED biochemistry

formula C4H9NO2Se, charge 0, mass 182.0; SMILES [NH3+][C@@H](CC[SeH])C(=O)[O-]; InChIKey RCWCGLALNCIQNM-VKHMYHEASA-N

Synonyms: (2S)-2-azaniumyl-4-selanylbutanoate; 2-amino-4-selanyl-butanoate; 2-amino-4-selanyl-butanoic acid; L-selenohomocysteine; seleno-L-homocysteine

KEGG C05698; MetaCyc SELENOHOMOCYSTEINE; ChEBI 84850; BiGG selhcys

Formed in:
- H2O + Selenocystathionine <=> NH3 + Pyruvate + Selenohomocysteine (rxn03379, EC 4.4.1.8)
- Selenomethionine <=> Selenohomocysteine + Activated methyl group (rxn06782)
- H2O + Selenocystathionine <=> NH3 + Pyruvate + Selenohomocysteine (rxn33072, EC 4.4.1.8)
- Selenohomocysteine [inside] <=> Selenohomocysteine [outside] (rxn33565)
- Selenocystathionine <=> Dehydroalanine + Selenohomocysteine (rxn43082)
Consumed in:
- Adenosine + Selenohomocysteine => H2O + Se-Adenosylselenohomocysteine (rxn03378, EC 3.3.1.1)
- L-Serine + Selenohomocysteine => H2O + Selenocystathionine (rxn03380, EC 4.2.1.22)
- 2 Selenohomocysteine <=> 2 H+ + Selenohomocystine (rxn03381)
- 5-Methyltetrahydropteroyltri-L-glutamate + Selenohomocysteine => Tetrahydropteroyltri-L-glutamate + Selenomethionine (rxn16206, EC 2.1.1.13, 2.1.1.14)
- 5-Methyltetrahydropteroyltri-L-glutamate + Selenohomocysteine => Selenomethionine + tetrahydropteroyl tri-L-glutamate (rxn23136, EC 2.1.1.14)
- L-Serine + Selenohomocysteine <=> H2O + Selenocystathionine (rxn32860, EC 4.2.1.22)